Organism: Agrobacterium fabrum (strain C58 / ATCC 33970) (Agrobacterium tumefaciens (strain C58))

Member: L-ornithine N(alpha)-acyltransferase, gene olsB (Atu0344), UniProt Q7D1N1, EC 2.3.2.30
  a (3R)-hydroxyacyl-[ACP] + L-ornithine => a lyso-ornithine lipid + holo-[ACP] + H(+) [RHEA:20633]
  Evidence for the pathway: experimental (PMID:22958119)

Pathway: Lipid metabolism in Agrobacterium fabrum (strain C58 / ATCC 33970) (Agrobacterium tumefaciens (strain C58)).
